Organism: Rattus norvegicus
Source: CORUM
Cell line: liver
Purification: affinity chromatography technologies
Reference: PMID 10811609

Subunits (2):
- Nploc4 (NPL4 homolog, ubiquitin recognition factor): Nuclear protein localization protein 4 homolog
- Ufd1 (ubiquitin recognition factor in ER associated degradation 1): Ubiquitin fusion degradation protein 1 homolog

Complex: Ufd1-Npl4 complex
This protein complex acts as adapters, directing a basic TER ATPase activity into different cellular pathways.
Functions: proteasome-mediated ubiquitin-dependent protein catabolic process; ubiquitin-dependent protein catabolic process; cytoplasm
